Type: protein
Organism: Homo sapiens

Curated causal relations that act on it:
- PPP4R3A (Serine/threonine-protein phosphatase 4 regulatory subunit 3A) up-regulates [this protein] by binding.
  Evidence (PMID 18715871; Homo sapiens): Our data demonstrate that pp4r4 forms a novel cytosolic complex with pp4c, independent from the complexes containing pp4r1, pp4r2.PP4R3, and alpha4, and that the regulatory subunits of pp4c have evolved different modes of interaction with the catalytic subunit.

Regulated entity: PPP4C
Identifier: P60510
Protein name: Serine/threonine-protein phosphatase 4 catalytic subunit